Organism: Homo sapiens
Source: PhosphoSitePlus regulatory sites

Modified sites with a known effect (4):
- S11 phosphorylation: RRASQKLsSKSIMDP | function: protein stabilization; intracellular localization | PMID 15775972
- S210 phosphorylation: KNVKRNKsQRATKRI | function: molecular association, regulation; intracellular localization | process: cell cycle regulation; cytoskeletal reorganization | protein binding: 14-3-3 beta (induced); GRF-1 (disrupted) | PMID 23622247; 32041905
- S218 phosphorylation: QRATKRIsHMPSRPE | function: molecular association, regulation; intracellular localization | process: cell cycle regulation; cytoskeletal reorganization | protein binding: 14-3-3 beta (induced) | PMID 23622247; 32041905
- S240 phosphorylation: LRKDKAKsCTVM___ | function: molecular association, regulation; intracellular localization | process: cell cycle regulation; cytoskeletal reorganization | protein binding: 14-3-3 beta (induced); 14-3-3 zeta (induced) | PMID 23622247; 32041905

Protein: RND3 (Rho family GTPase 3)
Protein type: G protein; G protein, monomeric; G protein, monomeric, Rho; Motility/polarity/chemotaxis
UniProt: P61587
